Relations of Homo sapiens GFUS in Comparative Toxicogenomics Database, through Pathway Commons
Pathway Commons computed the links between genes from records about chemicals. Many just mean that two genes share a chemical or a treatment in the cited papers.

GFUS has its expression controlled by FGF2 [PMID 37664457]; NOG [PMID 27188386].
GFUS has its state changed by ABCC1 [PMID 12018890, 23052202, 26598702]; AQP9 [PMID 15336539, 16968895, 19100828, 23563754, 25953102, 26598702]; CSF3 [PMID 22940758, 26598702]; SLC2A1 [PMID 17064664, 26598702].
GFUS is affected by 14-Deoxy-11,12-didehydroandrographolide [PMID 22101062]; 2,2',4,4'-Tetrabromodiphenyl ether [PMID 31675489]; 2,4,6-tribromophenol [PMID 31675489]; 2,4-dibromophenyl 2,4,6-tribromophenyl ether [PMID 31675489]; 3,3',5,5'-tetrabromobisphenol A [PMID 31675489]; Arsenic Trioxide [PMID 26598702]; Bisphenol B [PMID 34186270]; Delta(9)-tetrahydrocannabinol [PMID 29691375]; Selenium [PMID 19244175]; Vitamin E [PMID 19244175]; acrolein [PMID 32699268]; alpha-pinene [PMID 32699268]; aristolochic acid A [PMID 33212167]; atrazine [PMID 22378314, 25929836]; bisphenol F [PMID 34186270]; cadmium dichloride [PMID 24527689]; cobalt dichloride [PMID 19320972, 19376846]; cyclosporin A [PMID 27989131]; decabromodiphenyl ether [PMID 31675489]; diazinon [PMID 22964155]; diethylstilbestrol [PMID 36621641]; dorsomorphin [PMID 27188386]; doxorubicin [PMID 29803840]; ethyl methanesulfonate [PMID 23649840]; fenpyroximate [PMID 33512557].
GFUS is affected by ivermectin [PMID 32959892]; ketoconazole [PMID 36621641]; nickel atom [PMID 25583101]; nickel sulfate [PMID 18651567]; ozone [PMID 32699268]; picoxystrobin [PMID 33512557]; potassium chromate [PMID 22714537]; pyrimidifen [PMID 33512557]; rotenone [PMID 33512557]; sodium arsenite [PMID 25879800]; valproic acid [PMID 23179753, 25979313, 26272509, 27188386, 29154799]; volatile organic compound [PMID 32699268].